Organism: Homo sapiens
Source: HGNC, mainclass

Members (43):
- CCL1, CCL11, CCL13, CCL14, CCL15, CCL16, CCL17, CCL18, CCL19, CCL2, CCL20, CCL21, CCL22, CCL23, CCL24, CCL25, CCL26, CCL27, CCL28, CCL3, CCL3L1, CCL4, CCL4L1, CCL5, CCL7, CCL8, CX3CL1, CXCL1, CXCL10, CXCL11, CXCL12, CXCL13, CXCL14, CXCL16, CXCL17, CXCL2, CXCL3, CXCL5, CXCL6, CXCL8, CXCL9, XCL1, XCL2

Category: Chemokine ligands